Organism: Mus musculus
Source: PhosphoSitePlus regulatory sites

Modified sites with a known effect (2):
- K549 ubiquitylation: SVVIDECkVTLAANG | function: molecular association, regulation | protein binding: GLT1 (induced) | note: formation of oligomers, epileptic seizures inhibited by APAP treatment | PMID 35938532
- S562 phosphorylation: NGKSADCsVEEEPWK | function: intracellular localization; activity, inhibited | PMID 34516830

Protein: Slc1a2 (solute carrier family 1 (glial high affinity glutamate transporter), member 2)
Protein type: Membrane protein, integral; Membrane protein, multi-pass; Transporter; Transporter, SLC family
UniProt: P43006
